Reaction: Phosphatidylethanolamine(16:0/18:1(9Z)) (MNXM1093848) + H2O (WATER) = 1-hexadecanoyl,2-(9Z)-octadecenoyl-sn-glycerol 3-phosphate (MNXM145699) + ethanolamine (MNXM218)
Not balanced or not checked.
Compounds:
- Phosphatidylethanolamine(16:0/18:1(9Z)) (MNXM1093848; biggM:pe1601819Z)
- H2O (WATER; mnx:WATER), H2O, charge 0, SMILES [H]O[H]
- 1-hexadecanoyl,2-(9Z)-octadecenoyl-sn-glycerol 3-phosphate (MNXM145699; biggM:pa1601819Z)
- ethanolamine (MNXM218; chebi:57603), C2H8NO, charge 1, SMILES [NH3+]CCO

The same reaction in each source database:
- BiGG: Ethanolamine + H+ + 1-hexadecanoyl,2-(9Z)-octadecenoyl-sn-glycerol 3-phosphate = H2O H2O + Phosphatidylethanolamine(16:0/18:1(9Z))

Names: Phospholipase D (16:0/18:1(9Z)) (phosphatidylethanolamine)

Source identifiers: BiGG PLDPE_PALM_OLE_c
MetaNetX MNXR162254
